Reaction: NADH + (S)-malate + 2 H(+) = (3R)-3-hydroxy-4-oxobutanoate + NAD(+) + H2O
Mass and charge balanced.
Compounds:
- NADH (MNXM10; chebi:57945), C21H27N7O14P2, charge -2, SMILES NC(=O)C1=CN([C@@H]2O[C@H](COP(=O)([O-])OP(=O)([O-])OC[C@H]3O[C@@H](N4C=NC5=C4N=CN=C5N)[C@H](O)[C@@H]3O)[C@@H](O)[C@H]2O)C=CC1
- (S)-malate (MNXM1107192; chebi:15589), C4H4O5, charge -2, SMILES O=C([O-])C[C@H](O)C(=O)[O-]
- H(+) (MNXM1; mnx:PROTON), H, charge 1, SMILES [H+]
- (3R)-3-hydroxy-4-oxobutanoate (MNXM148316; chebi:138809), C4H5O4, charge -1, SMILES O=C[C@H](O)CC(=O)[O-]
- NAD(+) (MNXM8; chebi:57540), C21H26N7O14P2, charge -1, SMILES NC(=O)C1=CC=C[N+]([C@@H]2O[C@H](COP(=O)([O-])OP(=O)([O-])OC[C@H]3O[C@@H](N4C=NC5=C4N=CN=C5N)[C@H](O)[C@@H]3O)[C@@H](O)[C@H]2O)=C1
- H2O (WATER; mnx:WATER), H2O, charge 0, SMILES [H]O[H]

The same reaction in each source database:
- ModelSEED: H2O + NAD + D,L-malic semialdehyde = NADH + 2 H+ + L-Malate

Names: RXN-6002.c.metaexp.NAD_NADH; aldehyde dehydrogenase [NAD(P)(+)]
EC numbers: 1.2.1.5 (aldehyde dehydrogenase [NAD(P)(+)])
Source identifiers: ModelSEED rxn37262
MetaNetX MNXR182249
